MNXR99171: Fatty-acid--CoA ligase

Reaction: (2E)-octadecenoyl-CoA (MNXM1104783) + diphosphate (MNXM11) + AMP (MNXM728294) = (9E)-octadecenoate (MNXM1364394) + ATP (MNXM3) + CoA (MNXM727276)
Mass and charge balanced.
Compounds:
- (2E)-octadecenoyl-CoA (MNXM1104783; chebi:71412), C39H64N7O17P3S, charge -4, SMILES CCCCCCCCCCCCCCC/C=C/C(=O)SCCNC(=O)CCNC(=O)[C@H](O)C(C)(C)COP(=O)([O-])OP(=O)([O-])OC[C@H]1O[C@@H](N2C=NC3=C2N=CN=C3N)[C@H](O)[C@@H]1OP(=O)([O-])[O-]
- diphosphate (MNXM11; chebi:33019), HO7P2, charge -3, SMILES [H]OP(=O)([O-])OP(=O)([O-])[O-]
- AMP (MNXM728294; chebi:456215), C10H12N5O7P, charge -2, SMILES NC1=NC=NC2=C1N=CN2[C@@H]1O[C@H](COP(=O)([O-])[O-])[C@@H](O)[C@H]1O
- (9E)-octadecenoate (MNXM1364394; chebi:30825), C18H33O2, charge -1, SMILES CCCCCCCC/C=C/CCCCCCCC(=O)[O-]
- ATP (MNXM3; chebi:30616), C10H12N5O13P3, charge -4, SMILES NC1=NC=NC2=C1N=CN2[C@@H]1O[C@H](COP(=O)([O-])OP(=O)([O-])OP(=O)([O-])[O-])[C@@H](O)[C@H]1O
- CoA (MNXM727276; chebi:57287), C21H32N7O16P3S, charge -4, SMILES CC(C)(COP(=O)([O-])OP(=O)([O-])OC[C@H]1O[C@@H](N2C=NC3=C2N=CN=C3N)[C@H](O)[C@@H]1OP(=O)([O-])[O-])[C@@H](O)C(=O)NCCC(=O)NCCS

The same reaction in each source database:
- BiGG FACOAL1813 (Fatty-acid--CoA ligase): AMP C10H12N5O7P + Trans-Octadec-2-enoyl-CoA + Diphosphate = ATP C10H12N5O13P3 + Coenzyme A + Elaidic acid
- VMH FACOAL1813: ATP + Coenzyme A + elaidate => AMP + Diphosphate + trans-Octadec-2-enoyl-CoA
